MNXR163423: reaction in the MetaNetX namespace

Reaction: Pyrrolyl-2-carboxyl-S-[acyl-carrier protein] + Peptidyl-carrier protein = Acyl-carrier protein + Pyrrole-2-carbonyl-[pcp]
Not balanced or not checked.
EC numbers: 2.3.1.-

The same reaction in each source database:
- KEGG R11665: Pyrrole-2-carbonyl-[pcp] + Acyl-carrier protein <=> Pyrrolyl-2-carboxyl-S-[acyl-carrier protein] + Peptidyl-carrier protein
